morusin
Mus musculus, Comparative Toxicogenomics Database, MeSH C057451

Morusin results in decreased expression of mRNA:
- Acp5, Ctsk, Dcstamp, Mmp9 (PMID 38522564)

Interactions in context:
- morusin inhibits the reaction [Tetradecanoylphorbol Acetate results in increased expression of CDH2 protein] (PMID 28108223)
- morusin inhibits the reaction [Tetradecanoylphorbol Acetate results in increased activity of JUN protein] (PMID 28108223)
- morusin inhibits the reaction [Tetradecanoylphorbol Acetate results in increased expression of PTGS2 protein] (PMID 28108223)
- morusin inhibits the reaction [Tetradecanoylphorbol Acetate results in increased activity of RELA protein] (PMID 28108223)
- morusin inhibits the reaction [Tetradecanoylphorbol Acetate results in increased expression of VIM protein] (PMID 28108223)

Effects on cell and tissue processes:
- morusin results in decreased bone resorption, in Osteoclasts, Cells, Cultured (PMID 38522564)
- morusin inhibits the reaction [Tetradecanoylphorbol Acetate results in increased cell migration], in Epidermis, Cell Line (PMID 28108223)
- morusin inhibits the reaction [Tetradecanoylphorbol Acetate results in increased cell population proliferation], in Epidermis, Cell Line (PMID 28108223)
- morusin inhibits the reaction [Tetradecanoylphorbol Acetate results in decreased cell-substrate adhesion], in Epidermis, Cell Line (PMID 28108223)
- morusin inhibits the reaction [Tetradecanoylphorbol Acetate results in increased filopodium assembly], in Epidermis, Cell Line (PMID 28108223)
- morusin inhibits the reaction [Tetradecanoylphorbol Acetate results in decreased glutathione biosynthetic process], in Epidermis, Cell Line (PMID 28108223)
- morusin inhibits the reaction [Tetradecanoylphorbol Acetate results in increased lamellipodium assembly], in Epidermis, Cell Line (PMID 28108223)
- morusin results in decreased osteoclast differentiation, in Macrophages, Cells, Cultured (PMID 38522564)
- morusin inhibits the reaction [Tetradecanoylphorbol Acetate results in increased reactive oxygen species biosynthetic process], in Epidermis, Cell Line (PMID 28108223)
